cuprous chloride
organism not stated, Comparative Toxicogenomics Database, MeSH C028419

Interactions in context:
- [cuprous chloride co-treated with Hydrogen Peroxide] promotes the reaction [APP protein modified form binds to APP protein modified form] (PMID 15635660)
- [cuprous chloride co-treated with Hydrogen Peroxide] results in increased oxidation of APP protein modified form (PMID 15635660)
- Methionine affects the reaction [[cuprous chloride co-treated with Hydrogen Peroxide] results in increased oxidation of APP protein modified form] (PMID 15635660)
